CTP biosynthesis via de novo pathway in Staphylococcus saprophyticus subsp. saprophyticus (strain ATCC 15305 / DSM 20229 / NCIMB 8711 / NCTC 7292 / S-41)

Class: Pyrimidine metabolism

Sub-pathway: UDP from UMP (UMPK route)
Step 1 of 1: Uridylate kinase, gene pyrH (SSP1510), UniProt Q49X43, EC 2.7.4.22
  UMP + ATP = UDP + ADP [RHEA:24400]
  Regulation: Allosterically activated by GTP. Inhibited by UTP.
  Location: Cytoplasm
  Evidence for the pathway: by sequence model

Sub-pathway: CTP from UDP
Step 2 of 2: CTP synthase, gene pyrG (SSP0758), UniProt Q49Z73, EC 6.3.4.2
  UTP + L-glutamine + ATP + H2O = CTP + L-glutamate + ADP + phosphate + 2 H(+) [RHEA:26426]
  L-glutamine + H2O = L-glutamate + NH4(+) [RHEA:15889]
  UTP + NH4(+) + ATP = CTP + ADP + phosphate + 2 H(+) [RHEA:16597]
  Regulation: Allosterically activated by GTP, when glutamine is the substrate; GTP has no effect on the reaction when ammonia is the substrate. The allosteric effector GTP functions by stabilizing the protein conformation that binds the tetrahedral intermediate(s) formed during glutamine hydrolysis. Inhibited by the product CTP, via allosteric rather than competitive inhibition.
  Function: Catalyzes the ATP-dependent amination of UTP to CTP with either L-glutamine or ammonia as the source of nitrogen. Regulates intracellular CTP levels through interactions with the four ribonucleotide triphosphates.
  Evidence for the pathway: by sequence model
